Organism: Homo sapiens

Ligands in cell-cell communication lists:
Arachidonic acid: listed by MEBOCOST, MetaLinksDB; metabolite channel; metabolite activation
Docosahexaenoic acid: listed by MetaLinksDB; metabolite activation
Linoleic acid: listed by MetaLinksDB; metabolite activation

Receptor: KCNK10
Protein name: Potassium channel subfamily K member 10